MNXR159002: reaction in the MetaNetX namespace

Reaction: 3-[(3aS,4S,7aS)-7a-Methyl-1-hydroxy-5-oxo-octahydro-1H-inden-4-yl]propanoic acid (MNXM1091989) + ATP (MNXM3) + CoA (MNXM727276) = 5-hydroxy-3-[(3aS,4S,5R,7aS)-7a-methyl-1,5-dioxo-octahydro-1H-inden-4-yl]propanoyl-CoA (MNXM1091990) + diphosphate (MNXM11) + AMP (MNXM728294)
Not balanced or not checked.
Compounds:
- 3-[(3aS,4S,7aS)-7a-Methyl-1-hydroxy-5-oxo-octahydro-1H-inden-4-yl]propanoic acid (MNXM1091989; biggM:5ohhip)
- ATP (MNXM3; chebi:30616), C10H12N5O13P3, charge -4, SMILES NC1=NC=NC2=C1N=CN2[C@@H]1O[C@H](COP(=O)([O-])OP(=O)([O-])OP(=O)([O-])[O-])[C@@H](O)[C@H]1O
- CoA (MNXM727276; chebi:57287), C21H32N7O16P3S, charge -4, SMILES CC(C)(COP(=O)([O-])OP(=O)([O-])OC[C@H]1O[C@@H](N2C=NC3=C2N=CN=C3N)[C@H](O)[C@@H]1OP(=O)([O-])[O-])[C@@H](O)C(=O)NCCC(=O)NCCS
- 5-hydroxy-3-[(3aS,4S,5R,7aS)-7a-methyl-1,5-dioxo-octahydro-1H-inden-4-yl]propanoyl-CoA (MNXM1091990; biggM:5ohhipcoa)
- diphosphate (MNXM11; chebi:33019), HO7P2, charge -3, SMILES [H]OP(=O)([O-])OP(=O)([O-])[O-]
- AMP (MNXM728294; chebi:456215), C10H12N5O7P, charge -2, SMILES NC1=NC=NC2=C1N=CN2[C@@H]1O[C@H](COP(=O)([O-])[O-])[C@@H](O)[C@H]1O

The same reaction in each source database:
- BiGG IPDAB: AMP C10H12N5O7P + Diphosphate + 5-hydroxy-3-[(3aS,4S,5R,7aS)-7a-methyl-1,5-dioxo-octahydro-1H-inden-4-yl]propanoyl-CoA = ATP C10H12N5O13P3 + Coenzyme A + 3 H+ + 3-[(3aS,4S,7aS)-7a-Methyl-1-hydroxy-5-oxo-octahydro-1H-inden-4-yl]propanoic acid
